# S18986
Type: synthetic organic

Targets:
- GluA1 [GRIA1] (allosteric modulator, positive, non-selective; human)
- GluA2 [GRIA2] (allosteric modulator, positive, non-selective; human)
- GluA3 [GRIA3] (allosteric modulator, positive, non-selective; human)
- GluA4 [GRIA4] (allosteric modulator, positive, non-selective; human)